Organism: Coxiella burnetii (strain Dugway 5J108-111)

Sub-pathway: lipid IV(A) from (3R)-3-hydroxytetradecanoyl-[acyl-carrier-protein] and UDP-N-acetyl-alpha-D-glucosamine
Step 2 of 6: UDP-3-O-acyl-N-acetylglucosamine deacetylase, gene lpxC (CBUD_1965), UniProt A9KEQ6, EC 3.5.1.108
  a UDP-3-O-[(3R)-3-hydroxyacyl]-N-acetyl-alpha-D-glucosamine + H2O = a UDP-3-O-[(3R)-3-hydroxyacyl]-alpha-D-glucosamine + acetate [RHEA:67816]
  Cofactors: Zn(2+)
  Evidence for the pathway: by sequence model
Step 4 of 6: UDP-2,3-diacylglucosamine hydrolase, gene lpxH (CBUD_0532), UniProt A9KBJ4, EC 3.6.1.54
  UDP-2-N,3-O-bis[(3R)-3-hydroxytetradecanoyl]-alpha-D-glucosamine + H2O = 2-N,3-O-bis[(3R)-3-hydroxytetradecanoyl]-alpha-D-glucosaminyl 1-phosphate + UMP + 2 H(+) [RHEA:25213]
  Cofactors: Mn(2+)
  Location: Cell inner membrane; Peripheral membrane protein; Cytoplasmic side
  Evidence for the pathway: by sequence model
Step 6 of 6: Tetraacyldisaccharide 4'-kinase, gene lpxK (CBUD_0923), UniProt A9KFL0, EC 2.7.1.130
  a lipid A disaccharide + ATP = a lipid IVA + ADP + H(+) [RHEA:67840]
  Function: Transfers the gamma-phosphate of ATP to the 4'-position of a tetraacyldisaccharide 1-phosphate intermediate (termed DS-1-P) to form tetraacyldisaccharide 1,4'-bis-phosphate (lipid IVA).
  Evidence for the pathway: by sequence model

Pathway: lipid IV(A) biosynthesis (glycolipid biosynthesis) in Coxiella burnetii (strain Dugway 5J108-111).
